Leukotriene B4 (cpd01464) in ModelSEED biochemistry

formula C20H31O4, charge -1, mass 335.0; SMILES CCCCC/C=C\C[C@@H](O)/C=C/C=C/C=C\[C@@H](O)CCCC(=O)[O-]; InChIKey VNYSSYRCGWBHLG-AMOLWHMGSA-M

Synonyms: (5S,6Z,8E,10E,12R,14Z)-5,12-dihydroxyicosa-6,8,10,14-tetraenoate; (6Z,8E,10E,14Z)-(5S,12R)-5,12-Dihydroxyeicosa-6,8,10,14-tetraenoate; (6Z,8E,10E,14Z)-(5S,12R)-5,12-Dihydroxyicosa-6,8,10,14-tetraenoate; (6z,8e,10e,14z)-(5s,12r)-5,12-dihydroxyicosa-6,8,10,14-tetraenoate; 5,12-DiHETE; 5S,12R-dihydroxy-6Z,8E,10E,14Z-eicosatetraenoate; LTB4; leukotriene B4 anion

KEGG C02165; MetaCyc 6Z8E10E14Z-5S12R-512-DIHYDROXYI; ChEBI 57461; BiGG leuktrB4

Formed in:
- H2O + LTA4 <=> Leukotriene B4 (rxn02192, EC 3.3.2.6)
- H2O [inside] + ATP [inside] + Leukotriene B4 [inside] => ADP [inside] + Phosphate [inside] + H+ [inside] + Leukotriene B4 [outside] (rxn56088)
Consumed in:
- NAD + Leukotriene B4 <=> NADH + H+ + 12-Keto-LTB4 (rxn02724)
- NADP + Leukotriene B4 <=> NADPH + H+ + 12-Keto-LTB4 (rxn02725)
- NADPH + O2 + H+ + Leukotriene B4 => H2O + NADP + 20-OH-LTB4 (rxn02726, EC 1.14.13.30)
- O2 + Leukotriene B4 + Reduced flavin <=> H2O + H+ + 20-OH-LTB4 + Flavin (rxn46330)
- O2 + Leukotriene B4 + reduced [NADPH--hemoprotein reductase] <=> H2O + H+ + 20-OH-LTB4 + oxidized [NADPH--hemoprotein reductase] (rxn49462)
- O2 + Leukotriene B4 + reduced [NADPH--hemoprotein reductase] <=> H2O + H+ + 19-hydroxy-leukotriene B4 + oxidized [NADPH--hemoprotein reductase] (rxn53498)
- O2 + Leukotriene B4 + reduced [NADPH--hemoprotein reductase] <=> H2O + H+ + 18-hydroxy-leukotriene B4 + oxidized [NADPH--hemoprotein reductase] (rxn53499)